NtrC regulon
Erwinia carotovora subsp. atroseptica SCRI1043, RegPrecise 3

Biological process: Nitrogen assimilation
Effector: Phosphorylated NtrB, signal histidine kinase
Regulator family: Fis
Regulator locus tag: ECA0027
Regulog: NtrC - Enterobacteriales
Regulator type: Transcription factor
Regulation mode: activator (repressor)
Size: 11 genes in 6 operons
Method: comparative genomics reconstruction; positions are relative to the first gene's start codon

Regulated operons:
- ntrB-ntrC. Site: TGCACCATGCTGGTGCG at -29 (score 5.2). Genes: ntrB (ECA0028): Nitrogen regulation protein NR(II) (EC 2.7.3.-); ntrC (ECA0027): Nitrogen regulation protein NR(I), Fis family.
- glnA. Sites: TGCACCAAACAAGTGCA at -218 (score 5.3); AGCACCAACTTGGTGCT at -186 (score 5.4). Genes: glnA (ECA0029): Glutamine synthetase type I (EC 6.3.1.2).
- glnK-amtB. Site: TGCACCAACTTAGTGCA at -244 (score 5.8). Genes: glnK (ECA1160): nitrogen regulatory protein P-II; amtB (ECA1161): Ammonium transporter.
- nac. Site: TGCTTTAAGATGGTGCA at -197 (score 4.5). Genes: nac (ECA2888): Nitrogen assimilation transcriptional regulator, LysR family.
- ygjG. Site: CGCCCCAAAAGAGGGCG at -219 (score 4). Genes: ygjG (ECA1543): Putrescine aminotransferase (EC 2.6.1.82).
- gltI-gltJ-gltK-gltL. Site: CGCACCAAATTGGTGCC at -300 (score 5.3). Genes: gltI (ECA1314): Glutamate-aspartate ABC transporter, substrate-binding component; gltJ (ECA1313): Glutamate-aspartate ABC transporter, transmembrane component 1; gltK (ECA1312): Glutamate-aspartate ABC transporter, transmembrane component 2; gltL (ECA1311): Glutamate-aspartate ABC transporter, ATP-binding component.
